3-Methoxyestra-2,5(10)-dien-17beta-ol
KEGG compound C14682

Properties:
* Formula: C19H28O2
* Exact mass: 288.2089
* Mol weight: 288.4244

Cross-references:
* CAS: 1091-93-6
* PubChem: 17395681
* ChEBI: 34341
* NIKKAJI: J217.209G
